Reaction: Coenzyme A + Acetoacetyl-S-(L-pantetheine) 11-pivalate <-> Acetyl-CoA + Acetyl-S-(L-pantetheine) 11-pivalate (SABIO-RK)

Zoogloea ramigera: acetyl-CoA C-acetyltransferase (EC 2.3.1.9).
  - Acetoacetyl-S-(L-pantetheine) 11-pivalate + Coenzyme A => Acetyl-CoA + Acetyl-S-(L-pantetheine) 11-pivalate; recombinant; pH 8.1; kcat 256 s^-1, kcat/Km(Acetoacetyl-S-(L-pantetheine) 11-pivalate) 3.8e+05 M^-1 s^-1, Vmax 0.0059 mol s^-1 g^-1, Km(Acetoacetyl-S-(L-pantetheine) 11-pivalate) 0.00067 M